rhto: Reactions with no subsystem (part 15 of 20)
Organism: Rhodotorula toruloides
2946 reactions and 324 genes.

2123. phosphatidyl-L-serine (1-18:1, 2-18:1) transport, ER membrane-Golgi membrane (r_3820)
   phosphatidyl-L-serine (1-18:1, 2-18:1) [endoplasmic reticulum membrane] <=> phosphatidyl-L-serine (1-18:1, 2-18:1) [Golgi membrane]
   Note: Modeling reaction required for intercellular transport, gene unknown

2124. phosphatidyl-L-serine (1-16:0, 2-16:1) transport, ER membrane-vacuolar membrane (r_3845)
   phosphatidyl-L-serine (1-16:0, 2-16:1) [endoplasmic reticulum membrane] <=> phosphatidyl-L-serine (1-16:0, 2-16:1) [vacuolar membrane]
   Note: Modeling reaction required for intercellular transport, gene unknown

2125. phosphatidyl-L-serine (1-16:1, 2-16:1) transport, ER membrane-vacuolar membrane (r_3846)
   phosphatidyl-L-serine (1-16:1, 2-16:1) [endoplasmic reticulum membrane] <=> phosphatidyl-L-serine (1-16:1, 2-16:1) [vacuolar membrane]
   Note: Modeling reaction required for intercellular transport, gene unknown

2126. phosphatidyl-L-serine (1-18:0, 2-16:1) transport, ER membrane-vacuolar membrane (r_3847)
   phosphatidyl-L-serine (1-18:0, 2-16:1) [endoplasmic reticulum membrane] <=> phosphatidyl-L-serine (1-18:0, 2-16:1) [vacuolar membrane]
   Note: Modeling reaction required for intercellular transport, gene unknown

2127. phosphatidyl-L-serine (1-18:1, 2-16:1) transport, ER membrane-vacuolar membrane (r_3848)
   phosphatidyl-L-serine (1-18:1, 2-16:1) [endoplasmic reticulum membrane] <=> phosphatidyl-L-serine (1-18:1, 2-16:1) [vacuolar membrane]
   Note: Modeling reaction required for intercellular transport, gene unknown

2128. phosphatidyl-L-serine (1-16:0, 2-18:1) transport, ER membrane-vacuolar membrane (r_3849)
   phosphatidyl-L-serine (1-16:0, 2-18:1) [endoplasmic reticulum membrane] <=> phosphatidyl-L-serine (1-16:0, 2-18:1) [vacuolar membrane]
   Note: Modeling reaction required for intercellular transport, gene unknown

2129. phosphatidyl-L-serine (1-16:1, 2-18:1) transport, ER membrane-vacuolar membrane (r_3850)
   phosphatidyl-L-serine (1-16:1, 2-18:1) [endoplasmic reticulum membrane] <=> phosphatidyl-L-serine (1-16:1, 2-18:1) [vacuolar membrane]
   Note: Modeling reaction required for intercellular transport, gene unknown

2130. phosphatidyl-L-serine (1-18:0, 2-18:1) transport, ER membrane-vacuolar membrane (r_3851)
   phosphatidyl-L-serine (1-18:0, 2-18:1) [endoplasmic reticulum membrane] <=> phosphatidyl-L-serine (1-18:0, 2-18:1) [vacuolar membrane]
   Note: Modeling reaction required for intercellular transport, gene unknown

2131. phosphatidyl-L-serine (1-18:1, 2-18:1) transport, ER membrane-vacuolar membrane (r_3852)
   phosphatidyl-L-serine (1-18:1, 2-18:1) [endoplasmic reticulum membrane] <=> phosphatidyl-L-serine (1-18:1, 2-18:1) [vacuolar membrane]
   Note: Modeling reaction required for intercellular transport, gene unknown

2132. phosphatidylcholine (1-16:0, 2-16:1) transport, ER membrane-cell envelope (r_3877)
   phosphatidylcholine (1-16:0, 2-16:1) [endoplasmic reticulum membrane] <=> phosphatidylcholine (1-16:0, 2-16:1) [cell envelope]
   Note: Modeling reaction required for intercellular transport, gene unknown

2133. phosphatidylcholine (1-16:1, 2-16:1) transport, ER membrane-cell envelope (r_3878)
   phosphatidylcholine (1-16:1, 2-16:1) [endoplasmic reticulum membrane] <=> phosphatidylcholine (1-16:1, 2-16:1) [cell envelope]
   Note: Modeling reaction required for intercellular transport, gene unknown

2134. phosphatidylcholine (1-18:0, 2-16:1) transport, ER membrane-cell envelope (r_3879)
   phosphatidylcholine (1-18:0, 2-16:1) [endoplasmic reticulum membrane] <=> phosphatidylcholine (1-18:0, 2-16:1) [cell envelope]
   Note: Modeling reaction required for intercellular transport, gene unknown

2135. phosphatidylcholine (1-18:1, 2-16:1) transport, ER membrane-cell envelope (r_3880)
   phosphatidylcholine (1-18:1, 2-16:1) [endoplasmic reticulum membrane] <=> phosphatidylcholine (1-18:1, 2-16:1) [cell envelope]
   Note: Modeling reaction required for intercellular transport, gene unknown

2136. phosphatidylcholine (1-16:0, 2-18:1) transport, ER membrane-cell envelope (r_3881)
   phosphatidylcholine (1-16:0, 2-18:1) [endoplasmic reticulum membrane] <=> phosphatidylcholine (1-16:0, 2-18:1) [cell envelope]
   Note: Modeling reaction required for intercellular transport, gene unknown

2137. phosphatidylcholine (1-16:1, 2-18:1) transport, ER membrane-cell envelope (r_3882)
   phosphatidylcholine (1-16:1, 2-18:1) [endoplasmic reticulum membrane] <=> phosphatidylcholine (1-16:1, 2-18:1) [cell envelope]
   Note: Modeling reaction required for intercellular transport, gene unknown

2138. phosphatidylcholine (1-18:0, 2-18:1) transport, ER membrane-cell envelope (r_3883)
   phosphatidylcholine (1-18:0, 2-18:1) [endoplasmic reticulum membrane] <=> phosphatidylcholine (1-18:0, 2-18:1) [cell envelope]
   Note: Modeling reaction required for intercellular transport, gene unknown

2139. phosphatidylcholine (1-18:1, 2-18:1) transport, ER membrane-cell envelope (r_3884)
   phosphatidylcholine (1-18:1, 2-18:1) [endoplasmic reticulum membrane] <=> phosphatidylcholine (1-18:1, 2-18:1) [cell envelope]
   Note: Modeling reaction required for intercellular transport, gene unknown

2140. phosphatidyl-L-serine (1-16:0, 2-16:1) transport, ER membrane-cell envelope (r_3893)
   phosphatidyl-L-serine (1-16:0, 2-16:1) [endoplasmic reticulum membrane] <=> phosphatidyl-L-serine (1-16:0, 2-16:1) [cell envelope]
   Note: Modeling reaction required for intercellular transport, gene unknown

2141. phosphatidyl-L-serine (1-16:1, 2-16:1) transport, ER membrane-cell envelope (r_3894)
   phosphatidyl-L-serine (1-16:1, 2-16:1) [endoplasmic reticulum membrane] <=> phosphatidyl-L-serine (1-16:1, 2-16:1) [cell envelope]
   Note: Modeling reaction required for intercellular transport, gene unknown

2142. phosphatidyl-L-serine (1-18:0, 2-16:1) transport, ER membrane-cell envelope (r_3895)
   phosphatidyl-L-serine (1-18:0, 2-16:1) [endoplasmic reticulum membrane] <=> phosphatidyl-L-serine (1-18:0, 2-16:1) [cell envelope]
   Note: Modeling reaction required for intercellular transport, gene unknown

2143. phosphatidyl-L-serine (1-18:1, 2-16:1) transport, ER membrane-cell envelope (r_3896)
   phosphatidyl-L-serine (1-18:1, 2-16:1) [endoplasmic reticulum membrane] <=> phosphatidyl-L-serine (1-18:1, 2-16:1) [cell envelope]
   Note: Modeling reaction required for intercellular transport, gene unknown

2144. phosphatidyl-L-serine (1-16:0, 2-18:1) transport, ER membrane-cell envelope (r_3897)
   phosphatidyl-L-serine (1-16:0, 2-18:1) [endoplasmic reticulum membrane] <=> phosphatidyl-L-serine (1-16:0, 2-18:1) [cell envelope]
   Note: Modeling reaction required for intercellular transport, gene unknown

2145. phosphatidyl-L-serine (1-16:1, 2-18:1) transport, ER membrane-cell envelope (r_3898)
   phosphatidyl-L-serine (1-16:1, 2-18:1) [endoplasmic reticulum membrane] <=> phosphatidyl-L-serine (1-16:1, 2-18:1) [cell envelope]
   Note: Modeling reaction required for intercellular transport, gene unknown

2146. phosphatidyl-L-serine (1-18:0, 2-18:1) transport, ER membrane-cell envelope (r_3899)
   phosphatidyl-L-serine (1-18:0, 2-18:1) [endoplasmic reticulum membrane] <=> phosphatidyl-L-serine (1-18:0, 2-18:1) [cell envelope]
   Note: Modeling reaction required for intercellular transport, gene unknown

2147. phosphatidyl-L-serine (1-18:1, 2-18:1) transport, ER membrane-cell envelope (r_3900)
   phosphatidyl-L-serine (1-18:1, 2-18:1) [endoplasmic reticulum membrane] <=> phosphatidyl-L-serine (1-18:1, 2-18:1) [cell envelope]
   Note: Modeling reaction required for intercellular transport, gene unknown

2148. lignoceric acid transport, cell envelope-ER membrane (r_3901)
   lignoceric acid [cell envelope] <=> lignoceric acid [endoplasmic reticulum membrane]
   Note: Modeling reaction required for intercellular transport, gene unknown

2149. fatty-acid--CoA ligase (lignoceric acid), ER membrane (r_2214)
   CoA + ATP + lignoceric acid => tetracosanoyl-CoA + AMP + diphosphate  (endoplasmic reticulum membrane)
   Genes: RHTO_07775
   Note: Identified from homology, manual curation

2150. lignoceric acid transport, ER membrane-lipid particle (r_3683)
   lignoceric acid [endoplasmic reticulum membrane] <=> lignoceric acid [lipid particle]
   Note: Modeling reaction required for intercellular transport, gene unknown

2151. fatty-acid--CoA ligase (lignoceric acid), lipid particle (r_2217)
   CoA + ATP + lignoceric acid => diphosphate + AMP + tetracosanoyl-CoA  (lipid particle)
   Genes: RHTO_07775
   Note: Identified from homology, manual curation

2152. lignoceric acid transport, ER membrane-ER (r_3937)
   lignoceric acid [endoplasmic reticulum membrane] <=> lignoceric acid [endoplasmic reticulum]
   Note: Modeling reaction required for intercellular transport, gene unknown

2153. cerotic acid transport, cell envelope-ER membrane (r_3902)
   cerotic acid [cell envelope] <=> cerotic acid [endoplasmic reticulum membrane]
   Note: Modeling reaction required for intercellular transport, gene unknown

2154. fatty-acid--CoA ligase (cerotic acid), ER membrane (r_2215)
   CoA + ATP + cerotic acid => hexacosanoyl-CoA + AMP + diphosphate  (endoplasmic reticulum membrane)
   Genes: RHTO_07775
   Note: Identified from homology, manual curation

2155. cerotic acid transport, ER membrane-lipid particle (r_3684)
   cerotic acid [endoplasmic reticulum membrane] <=> cerotic acid [lipid particle]
   Note: Modeling reaction required for intercellular transport, gene unknown

2156. fatty-acid--CoA ligase (cerotic acid), lipid particle (r_2218)
   CoA + ATP + cerotic acid => diphosphate + AMP + hexacosanoyl-CoA  (lipid particle)
   Genes: RHTO_07775
   Note: Identified from homology, manual curation

2157. cerotic acid transport, ER membrane-ER (r_3938)
   cerotic acid [endoplasmic reticulum membrane] <=> cerotic acid [endoplasmic reticulum]
   Note: Modeling reaction required for intercellular transport, gene unknown

2158. phosphatidate (1-16:0, 2-16:1) transport, cell envelope-ER membrane (r_3903)
   phosphatidate (1-16:0, 2-16:1) [cell envelope] <=> phosphatidate (1-16:0, 2-16:1) [endoplasmic reticulum membrane]
   Note: Modeling reaction required for intercellular transport, gene unknown

2159. phosphatidate (1-16:0, 2-16:1) transport, ER membrane-mitochondrial membrane (r_3759)
   phosphatidate (1-16:0, 2-16:1) [endoplasmic reticulum membrane] <=> phosphatidate (1-16:0, 2-16:1) [mitochondrial membrane]
   Note: Modeling reaction required for intercellular transport, gene unknown

2160. phosphatidate (1-16:0, 2-16:1) transport, ER membrane-Golgi membrane (r_3797)
   phosphatidate (1-16:0, 2-16:1) [endoplasmic reticulum membrane] <=> phosphatidate (1-16:0, 2-16:1) [Golgi membrane]
   Note: Modeling reaction required for intercellular transport, gene unknown

2161. phosphatidate (1-16:0, 2-16:1) transport, ER membrane-vacuolar membrane (r_3829)
   phosphatidate (1-16:0, 2-16:1) [endoplasmic reticulum membrane] <=> phosphatidate (1-16:0, 2-16:1) [vacuolar membrane]
   Note: Modeling reaction required for intercellular transport, gene unknown

2162. phosphatidate (1-16:0, 2-16:1) [endoplasmic reticulum membrane] SLIME rxn (r_4080)
   phosphatidate (1-16:0, 2-16:1) [endoplasmic reticulum membrane] => 0.64487 phosphatidate backbone [endoplasmic reticulum membrane] + 0.25643 C16:0 chain [cytoplasm] + 0.25441 C16:1 chain [cytoplasm]
   Note: SLIME reaction

2163. phosphatidate (1-16:1, 2-16:1) transport, cell envelope-ER membrane (r_3904)
   phosphatidate (1-16:1, 2-16:1) [cell envelope] <=> phosphatidate (1-16:1, 2-16:1) [endoplasmic reticulum membrane]
   Note: Modeling reaction required for intercellular transport, gene unknown

2164. phosphatidate (1-16:1, 2-16:1) transport, ER membrane-mitochondrial membrane (r_3760)
   phosphatidate (1-16:1, 2-16:1) [endoplasmic reticulum membrane] <=> phosphatidate (1-16:1, 2-16:1) [mitochondrial membrane]
   Note: Modeling reaction required for intercellular transport, gene unknown

2165. phosphatidate (1-16:1, 2-16:1) transport, ER membrane-Golgi membrane (r_3798)
   phosphatidate (1-16:1, 2-16:1) [endoplasmic reticulum membrane] <=> phosphatidate (1-16:1, 2-16:1) [Golgi membrane]
   Note: Modeling reaction required for intercellular transport, gene unknown

2166. phosphatidate (1-16:1, 2-16:1) transport, ER membrane-vacuolar membrane (r_3830)
   phosphatidate (1-16:1, 2-16:1) [endoplasmic reticulum membrane] <=> phosphatidate (1-16:1, 2-16:1) [vacuolar membrane]
   Note: Modeling reaction required for intercellular transport, gene unknown

2167. phosphatidate (1-16:1, 2-16:1) [endoplasmic reticulum membrane] SLIME rxn (r_4082)
   phosphatidate (1-16:1, 2-16:1) [endoplasmic reticulum membrane] => 0.64487 phosphatidate backbone [endoplasmic reticulum membrane] + 0.50883 C16:1 chain [cytoplasm]
   Note: SLIME reaction

2168. phosphatidate (1-18:0, 2-16:1) transport, cell envelope-ER membrane (r_3905)
   phosphatidate (1-18:0, 2-16:1) [cell envelope] <=> phosphatidate (1-18:0, 2-16:1) [endoplasmic reticulum membrane]
   Note: Modeling reaction required for intercellular transport, gene unknown

2169. phosphatidate (1-18:0, 2-16:1) transport, ER membrane-mitochondrial membrane (r_3761)
   phosphatidate (1-18:0, 2-16:1) [endoplasmic reticulum membrane] <=> phosphatidate (1-18:0, 2-16:1) [mitochondrial membrane]
   Note: Modeling reaction required for intercellular transport, gene unknown

2170. phosphatidate (1-18:0, 2-16:1) transport, ER membrane-Golgi membrane (r_3799)
   phosphatidate (1-18:0, 2-16:1) [endoplasmic reticulum membrane] <=> phosphatidate (1-18:0, 2-16:1) [Golgi membrane]
   Note: Modeling reaction required for intercellular transport, gene unknown

2171. phosphatidate (1-18:0, 2-16:1) transport, ER membrane-vacuolar membrane (r_3831)
   phosphatidate (1-18:0, 2-16:1) [endoplasmic reticulum membrane] <=> phosphatidate (1-18:0, 2-16:1) [vacuolar membrane]
   Note: Modeling reaction required for intercellular transport, gene unknown

2172. phosphatidate (1-18:0, 2-16:1) [endoplasmic reticulum membrane] SLIME rxn (r_4084)
   phosphatidate (1-18:0, 2-16:1) [endoplasmic reticulum membrane] => 0.67494 phosphatidate backbone [endoplasmic reticulum membrane] + 0.25441 C16:1 chain [cytoplasm] + 0.28448 C18:0 chain [cytoplasm]
   Note: SLIME reaction

2173. phosphatidate (1-18:1, 2-16:1) transport, cell envelope-ER membrane (r_3906)
   phosphatidate (1-18:1, 2-16:1) [cell envelope] <=> phosphatidate (1-18:1, 2-16:1) [endoplasmic reticulum membrane]
   Note: Modeling reaction required for intercellular transport, gene unknown

2174. phosphatidate (1-18:1, 2-16:1) transport, ER membrane-mitochondrial membrane (r_3762)
   phosphatidate (1-18:1, 2-16:1) [endoplasmic reticulum membrane] <=> phosphatidate (1-18:1, 2-16:1) [mitochondrial membrane]
   Note: Modeling reaction required for intercellular transport, gene unknown

2175. phosphatidate (1-18:1, 2-16:1) transport, ER membrane-Golgi membrane (r_3800)
   phosphatidate (1-18:1, 2-16:1) [endoplasmic reticulum membrane] <=> phosphatidate (1-18:1, 2-16:1) [Golgi membrane]
   Note: Modeling reaction required for intercellular transport, gene unknown

2176. phosphatidate (1-18:1, 2-16:1) transport, ER membrane-vacuolar membrane (r_3832)
   phosphatidate (1-18:1, 2-16:1) [endoplasmic reticulum membrane] <=> phosphatidate (1-18:1, 2-16:1) [vacuolar membrane]
   Note: Modeling reaction required for intercellular transport, gene unknown

2177. phosphatidate (1-18:1, 2-16:1) [endoplasmic reticulum membrane] SLIME rxn (r_4086)
   phosphatidate (1-18:1, 2-16:1) [endoplasmic reticulum membrane] => 0.67292 phosphatidate backbone [endoplasmic reticulum membrane] + 0.25441 C16:1 chain [cytoplasm] + 0.28247 C18:1 chain [cytoplasm]
   Note: SLIME reaction

2178. 1-phosphatidyl-1D-myo-inositol 4-phosphate (1-16:0, 2-16:1) transport, cell envelope-ER membrane (r_3911)
   1-phosphatidyl-1D-myo-inositol 4-phosphate (1-16:0, 2-16:1) [cell envelope] <=> 1-phosphatidyl-1D-myo-inositol 4-phosphate (1-16:0, 2-16:1) [endoplasmic reticulum membrane]
   Note: Modeling reaction required for intercellular transport, gene unknown

2179. 1-phosphatidyl-1D-myo-inositol 4-phosphate (1-16:1, 2-16:1) transport, cell envelope-ER membrane (r_3912)
   1-phosphatidyl-1D-myo-inositol 4-phosphate (1-16:1, 2-16:1) [cell envelope] <=> 1-phosphatidyl-1D-myo-inositol 4-phosphate (1-16:1, 2-16:1) [endoplasmic reticulum membrane]
   Note: Modeling reaction required for intercellular transport, gene unknown

2180. 1-phosphatidyl-1D-myo-inositol 4-phosphate (1-18:0, 2-16:1) transport, cell envelope-ER membrane (r_3913)
   1-phosphatidyl-1D-myo-inositol 4-phosphate (1-18:0, 2-16:1) [cell envelope] <=> 1-phosphatidyl-1D-myo-inositol 4-phosphate (1-18:0, 2-16:1) [endoplasmic reticulum membrane]
   Note: Modeling reaction required for intercellular transport, gene unknown

2181. 1-phosphatidyl-1D-myo-inositol 4-phosphate (1-18:1, 2-16:1) transport, cell envelope-ER membrane (r_3914)
   1-phosphatidyl-1D-myo-inositol 4-phosphate (1-18:1, 2-16:1) [cell envelope] <=> 1-phosphatidyl-1D-myo-inositol 4-phosphate (1-18:1, 2-16:1) [endoplasmic reticulum membrane]
   Note: Modeling reaction required for intercellular transport, gene unknown

2182. 1-phosphatidyl-1D-myo-inositol 4-phosphate (1-16:0, 2-18:1) transport, cell envelope-ER membrane (r_3915)
   1-phosphatidyl-1D-myo-inositol 4-phosphate (1-16:0, 2-18:1) [cell envelope] <=> 1-phosphatidyl-1D-myo-inositol 4-phosphate (1-16:0, 2-18:1) [endoplasmic reticulum membrane]
   Note: Modeling reaction required for intercellular transport, gene unknown

2183. 1-phosphatidyl-1D-myo-inositol 4-phosphate (1-16:1, 2-18:1) transport, cell envelope-ER membrane (r_3916)
   1-phosphatidyl-1D-myo-inositol 4-phosphate (1-16:1, 2-18:1) [cell envelope] <=> 1-phosphatidyl-1D-myo-inositol 4-phosphate (1-16:1, 2-18:1) [endoplasmic reticulum membrane]
   Note: Modeling reaction required for intercellular transport, gene unknown

2184. 1-phosphatidyl-1D-myo-inositol 4-phosphate (1-18:0, 2-18:1) transport, cell envelope-ER membrane (r_3917)
   1-phosphatidyl-1D-myo-inositol 4-phosphate (1-18:0, 2-18:1) [cell envelope] <=> 1-phosphatidyl-1D-myo-inositol 4-phosphate (1-18:0, 2-18:1) [endoplasmic reticulum membrane]
   Note: Modeling reaction required for intercellular transport, gene unknown

2185. 1-phosphatidyl-1D-myo-inositol 4-phosphate (1-18:1, 2-18:1) transport, cell envelope-ER membrane (r_3918)
   1-phosphatidyl-1D-myo-inositol 4-phosphate (1-18:1, 2-18:1) [cell envelope] <=> 1-phosphatidyl-1D-myo-inositol 4-phosphate (1-18:1, 2-18:1) [endoplasmic reticulum membrane]
   Note: Modeling reaction required for intercellular transport, gene unknown

2186. 1-phosphatidyl-1D-myo-inositol 4,5-bisphosphate (1-16:0, 2-16:1) transport, cell envelope-ER membrane (r_3919)
   1-phosphatidyl-1D-myo-inositol 4,5-bisphosphate (1-16:0, 2-16:1) [cell envelope] <=> 1-phosphatidyl-1D-myo-inositol 4,5-bisphosphate (1-16:0, 2-16:1) [endoplasmic reticulum membrane]
   Note: Modeling reaction required for intercellular transport, gene unknown

2187. 1-phosphatidyl-1D-myo-inositol 4,5-bisphosphate (1-16:1, 2-16:1) transport, cell envelope-ER membrane (r_3920)
   1-phosphatidyl-1D-myo-inositol 4,5-bisphosphate (1-16:1, 2-16:1) [cell envelope] <=> 1-phosphatidyl-1D-myo-inositol 4,5-bisphosphate (1-16:1, 2-16:1) [endoplasmic reticulum membrane]
   Note: Modeling reaction required for intercellular transport, gene unknown

2188. 1-phosphatidyl-1D-myo-inositol 4,5-bisphosphate (1-18:0, 2-16:1) transport, cell envelope-ER membrane (r_3921)
   1-phosphatidyl-1D-myo-inositol 4,5-bisphosphate (1-18:0, 2-16:1) [cell envelope] <=> 1-phosphatidyl-1D-myo-inositol 4,5-bisphosphate (1-18:0, 2-16:1) [endoplasmic reticulum membrane]
   Note: Modeling reaction required for intercellular transport, gene unknown

2189. 1-phosphatidyl-1D-myo-inositol 4,5-bisphosphate (1-18:1, 2-16:1) transport, cell envelope-ER membrane (r_3922)
   1-phosphatidyl-1D-myo-inositol 4,5-bisphosphate (1-18:1, 2-16:1) [cell envelope] <=> 1-phosphatidyl-1D-myo-inositol 4,5-bisphosphate (1-18:1, 2-16:1) [endoplasmic reticulum membrane]
   Note: Modeling reaction required for intercellular transport, gene unknown

2190. 1-phosphatidyl-1D-myo-inositol 4,5-bisphosphate (1-16:0, 2-18:1) transport, cell envelope-ER membrane (r_3923)
   1-phosphatidyl-1D-myo-inositol 4,5-bisphosphate (1-16:0, 2-18:1) [cell envelope] <=> 1-phosphatidyl-1D-myo-inositol 4,5-bisphosphate (1-16:0, 2-18:1) [endoplasmic reticulum membrane]
   Note: Modeling reaction required for intercellular transport, gene unknown

2191. 1-phosphatidyl-1D-myo-inositol 4,5-bisphosphate (1-16:1, 2-18:1) transport, cell envelope-ER membrane (r_3924)
   1-phosphatidyl-1D-myo-inositol 4,5-bisphosphate (1-16:1, 2-18:1) [cell envelope] <=> 1-phosphatidyl-1D-myo-inositol 4,5-bisphosphate (1-16:1, 2-18:1) [endoplasmic reticulum membrane]
   Note: Modeling reaction required for intercellular transport, gene unknown

2192. 1-phosphatidyl-1D-myo-inositol 4,5-bisphosphate (1-18:0, 2-18:1) transport, cell envelope-ER membrane (r_3925)
   1-phosphatidyl-1D-myo-inositol 4,5-bisphosphate (1-18:0, 2-18:1) [cell envelope] <=> 1-phosphatidyl-1D-myo-inositol 4,5-bisphosphate (1-18:0, 2-18:1) [endoplasmic reticulum membrane]
   Note: Modeling reaction required for intercellular transport, gene unknown

2193. 1-phosphatidyl-1D-myo-inositol 4,5-bisphosphate (1-18:1, 2-18:1) transport, cell envelope-ER membrane (r_3926)
   1-phosphatidyl-1D-myo-inositol 4,5-bisphosphate (1-18:1, 2-18:1) [cell envelope] <=> 1-phosphatidyl-1D-myo-inositol 4,5-bisphosphate (1-18:1, 2-18:1) [endoplasmic reticulum membrane]
   Note: Modeling reaction required for intercellular transport, gene unknown

2194. zymosteryl palmitoleate transport, ER membrane-cell envelope (r_3927)
   zymosteryl palmitoleate [endoplasmic reticulum membrane] <=> zymosteryl palmitoleate [cell envelope]
   Note: Modeling reaction required for intercellular transport, gene unknown

2195. zymosteryl ester hydrolase (16:1), cell envelope (r_3262), EC 3.1.1.13
   H2O + zymosteryl palmitoleate => H+ + zymosterol + palmitoleate  (cell envelope)
   Genes: RHTO_01062
   Note: Included by getModelFromHomology

2196. zymosteryl oleate transport, ER membrane-cell envelope (r_3928)
   zymosteryl oleate [endoplasmic reticulum membrane] <=> zymosteryl oleate [cell envelope]
   Note: Modeling reaction required for intercellular transport, gene unknown

2197. zymosteryl ester hydrolase (18:1), cell envelope (r_3263), EC 3.1.1.13
   H2O + zymosteryl oleate => H+ + zymosterol + oleate  (cell envelope)
   Genes: RHTO_01062
   Note: Included by getModelFromHomology

2198. phosphate transport, ER-ER membrane (r_3940)
   phosphate [endoplasmic reticulum] => phosphate [endoplasmic reticulum membrane]
   Note: Modeling reaction required for intercellular transport, gene unknown

2199. 1-phosphatidyl-1D-myo-inositol 3,5-bisphosphate (1-16:0, 2-16:1) transport, vacuolar membrane-cell envelope (r_3949)
   1-phosphatidyl-1D-myo-inositol 3,5-bisphosphate (1-16:0, 2-16:1) [vacuolar membrane] <=> 1-phosphatidyl-1D-myo-inositol 3,5-bisphosphate (1-16:0, 2-16:1) [cell envelope]
   Note: Modeling reaction required for intercellular transport, gene unknown

2200. 1-phosphatidyl-1D-myo-inositol 3,5-bisphosphate (1-16:1, 2-16:1) transport, vacuolar membrane-cell envelope (r_3950)
   1-phosphatidyl-1D-myo-inositol 3,5-bisphosphate (1-16:1, 2-16:1) [vacuolar membrane] <=> 1-phosphatidyl-1D-myo-inositol 3,5-bisphosphate (1-16:1, 2-16:1) [cell envelope]
   Note: Modeling reaction required for intercellular transport, gene unknown

2201. 1-phosphatidyl-1D-myo-inositol 3,5-bisphosphate (1-18:0, 2-16:1) transport, vacuolar membrane-cell envelope (r_3951)
   1-phosphatidyl-1D-myo-inositol 3,5-bisphosphate (1-18:0, 2-16:1) [vacuolar membrane] <=> 1-phosphatidyl-1D-myo-inositol 3,5-bisphosphate (1-18:0, 2-16:1) [cell envelope]
   Note: Modeling reaction required for intercellular transport, gene unknown

2202. 1-phosphatidyl-1D-myo-inositol 3,5-bisphosphate (1-18:1, 2-16:1) transport, vacuolar membrane-cell envelope (r_3952)
   1-phosphatidyl-1D-myo-inositol 3,5-bisphosphate (1-18:1, 2-16:1) [vacuolar membrane] <=> 1-phosphatidyl-1D-myo-inositol 3,5-bisphosphate (1-18:1, 2-16:1) [cell envelope]
   Note: Modeling reaction required for intercellular transport, gene unknown

2203. 1-phosphatidyl-1D-myo-inositol 3,5-bisphosphate (1-16:0, 2-18:1) transport, vacuolar membrane-cell envelope (r_3953)
   1-phosphatidyl-1D-myo-inositol 3,5-bisphosphate (1-16:0, 2-18:1) [vacuolar membrane] <=> 1-phosphatidyl-1D-myo-inositol 3,5-bisphosphate (1-16:0, 2-18:1) [cell envelope]
   Note: Modeling reaction required for intercellular transport, gene unknown

2204. 1-phosphatidyl-1D-myo-inositol 3,5-bisphosphate (1-16:1, 2-18:1) transport, vacuolar membrane-cell envelope (r_3954)
   1-phosphatidyl-1D-myo-inositol 3,5-bisphosphate (1-16:1, 2-18:1) [vacuolar membrane] <=> 1-phosphatidyl-1D-myo-inositol 3,5-bisphosphate (1-16:1, 2-18:1) [cell envelope]
   Note: Modeling reaction required for intercellular transport, gene unknown

2205. 1-phosphatidyl-1D-myo-inositol 3,5-bisphosphate (1-18:0, 2-18:1) transport, vacuolar membrane-cell envelope (r_3955)
   1-phosphatidyl-1D-myo-inositol 3,5-bisphosphate (1-18:0, 2-18:1) [vacuolar membrane] <=> 1-phosphatidyl-1D-myo-inositol 3,5-bisphosphate (1-18:0, 2-18:1) [cell envelope]
   Note: Modeling reaction required for intercellular transport, gene unknown

2206. 1-phosphatidyl-1D-myo-inositol 3,5-bisphosphate (1-18:1, 2-18:1) transport, vacuolar membrane-cell envelope (r_3956)
   1-phosphatidyl-1D-myo-inositol 3,5-bisphosphate (1-18:1, 2-18:1) [vacuolar membrane] <=> 1-phosphatidyl-1D-myo-inositol 3,5-bisphosphate (1-18:1, 2-18:1) [cell envelope]
   Note: Modeling reaction required for intercellular transport, gene unknown

2207. H+ transport, mitochondrion-mitochondrial membrane (r_3957)
   H+ [mitochondrion] <=> H+ [mitochondrial membrane]
   Note: Modeling reaction required for intercellular transport, gene unknown

2208. CMP transport, mitochondrion-mitochondrial membrane (r_3959)
   CMP [mitochondrion] <=> CMP [mitochondrial membrane]
   Note: Modeling reaction required for intercellular transport, gene unknown

2209. phosphate transport, mitochondrion-mitochondrial membrane (r_3961)
   phosphate [mitochondrion] <=> phosphate [mitochondrial membrane]
   Note: Modeling reaction required for intercellular transport, gene unknown

2210. diphosphate transport, mitochondrion-mitochondrial membrane (r_3962)
   diphosphate [mitochondrion] <=> diphosphate [mitochondrial membrane]
   Note: Modeling reaction required for intercellular transport, gene unknown

2211. 1-phosphatidyl-1D-myo-inositol (1-16:0, 2-16:1) [cytoplasm] SLIME rxn (r_3963)
   1-phosphatidyl-1D-myo-inositol (1-16:0, 2-16:1) => 0.80903 1-phosphatidyl-1D-myo-inositol backbone + 0.25643 C16:0 chain + 0.25441 C16:1 chain  (cytoplasm)
   Note: SLIME reaction

2212. 1-phosphatidyl-1D-myo-inositol (1-16:1, 2-16:1) [cytoplasm] SLIME rxn (r_3964)
   1-phosphatidyl-1D-myo-inositol (1-16:1, 2-16:1) => 0.80701 1-phosphatidyl-1D-myo-inositol backbone + 0.50883 C16:1 chain  (cytoplasm)
   Note: SLIME reaction

2213. 1-phosphatidyl-1D-myo-inositol (1-18:0, 2-16:1) [cytoplasm] SLIME rxn (r_3965)
   1-phosphatidyl-1D-myo-inositol (1-18:0, 2-16:1) => 0.83708 1-phosphatidyl-1D-myo-inositol backbone + 0.25441 C16:1 chain + 0.28448 C18:0 chain  (cytoplasm)
   Note: SLIME reaction

2214. 1-phosphatidyl-1D-myo-inositol (1-18:1, 2-16:1) [cytoplasm] SLIME rxn (r_3966)
   1-phosphatidyl-1D-myo-inositol (1-18:1, 2-16:1) => 0.83507 1-phosphatidyl-1D-myo-inositol backbone + 0.25441 C16:1 chain + 0.28247 C18:1 chain  (cytoplasm)
   Note: SLIME reaction

2215. 1-phosphatidyl-1D-myo-inositol (1-16:0, 2-18:1) [cytoplasm] SLIME rxn (r_3967)
   1-phosphatidyl-1D-myo-inositol (1-16:0, 2-18:1) => 0.83708 1-phosphatidyl-1D-myo-inositol backbone + 0.25643 C16:0 chain + 0.28247 C18:1 chain  (cytoplasm)
   Note: SLIME reaction

2216. 1-phosphatidyl-1D-myo-inositol (1-16:1, 2-18:1) [cytoplasm] SLIME rxn (r_3968)
   1-phosphatidyl-1D-myo-inositol (1-16:1, 2-18:1) => 0.83507 1-phosphatidyl-1D-myo-inositol backbone + 0.25441 C16:1 chain + 0.28247 C18:1 chain  (cytoplasm)
   Note: SLIME reaction

2217. 1-phosphatidyl-1D-myo-inositol (1-18:0, 2-18:1) [cytoplasm] SLIME rxn (r_3969)
   1-phosphatidyl-1D-myo-inositol (1-18:0, 2-18:1) => 0.86514 1-phosphatidyl-1D-myo-inositol backbone + 0.28448 C18:0 chain + 0.28247 C18:1 chain  (cytoplasm)
   Note: SLIME reaction

2218. 1-phosphatidyl-1D-myo-inositol (1-18:1, 2-18:1) [cytoplasm] SLIME rxn (r_3970)
   1-phosphatidyl-1D-myo-inositol (1-18:1, 2-18:1) => 0.86312 1-phosphatidyl-1D-myo-inositol backbone + 0.56493 C18:1 chain  (cytoplasm)
   Note: SLIME reaction

2219. ergosteryl palmitoleate [endoplasmic reticulum membrane] SLIME rxn (r_3971)
   ergosteryl palmitoleate [endoplasmic reticulum membrane] => 0.63305 ergosterol ester backbone [endoplasmic reticulum membrane] + 0.25441 C16:1 chain [cytoplasm]
   Note: SLIME reaction

2220. ergosterol ester transport, ER membrane-cytoplasm (r_3973)
   ergosterol ester backbone [endoplasmic reticulum membrane] <=> ergosterol ester backbone [cytoplasm]
   Note: Modeling reaction required for intercellular transport, gene unknown

2221. ergosteryl oleate [endoplasmic reticulum membrane] SLIME rxn (r_3972)
   ergosteryl oleate [endoplasmic reticulum membrane] => 0.66111 ergosterol ester backbone [endoplasmic reticulum membrane] + 0.28247 C18:1 chain [cytoplasm]
   Note: SLIME reaction

2222. phosphatidyl-L-serine (1-16:0, 2-16:1) [endoplasmic reticulum membrane] SLIME rxn (r_3979)
   phosphatidyl-L-serine (1-16:0, 2-16:1) [endoplasmic reticulum membrane] => 0.73396 phosphatidyl-L-serine backbone [endoplasmic reticulum membrane] + 0.25643 C16:0 chain [cytoplasm] + 0.25441 C16:1 chain [cytoplasm]
   Note: SLIME reaction

2223. phosphatidyl-L-serine (1-16:1, 2-16:1) [endoplasmic reticulum membrane] SLIME rxn (r_3980)
   phosphatidyl-L-serine (1-16:1, 2-16:1) [endoplasmic reticulum membrane] => 0.73195 phosphatidyl-L-serine backbone [endoplasmic reticulum membrane] + 0.50883 C16:1 chain [cytoplasm]
   Note: SLIME reaction

2224. phosphatidyl-L-serine (1-18:0, 2-16:1) [endoplasmic reticulum membrane] SLIME rxn (r_3981)
   phosphatidyl-L-serine (1-18:0, 2-16:1) [endoplasmic reticulum membrane] => 0.76202 phosphatidyl-L-serine backbone [endoplasmic reticulum membrane] + 0.25441 C16:1 chain [cytoplasm] + 0.28448 C18:0 chain [cytoplasm]
   Note: SLIME reaction

2225. phosphatidyl-L-serine (1-18:1, 2-16:1) [endoplasmic reticulum membrane] SLIME rxn (r_3982)
   phosphatidyl-L-serine (1-18:1, 2-16:1) [endoplasmic reticulum membrane] => 0.76 phosphatidyl-L-serine backbone [endoplasmic reticulum membrane] + 0.25441 C16:1 chain [cytoplasm] + 0.28247 C18:1 chain [cytoplasm]
   Note: SLIME reaction

2226. phosphatidyl-L-serine (1-16:0, 2-18:1) [endoplasmic reticulum membrane] SLIME rxn (r_3983)
   phosphatidyl-L-serine (1-16:0, 2-18:1) [endoplasmic reticulum membrane] => 0.76202 phosphatidyl-L-serine backbone [endoplasmic reticulum membrane] + 0.25643 C16:0 chain [cytoplasm] + 0.28247 C18:1 chain [cytoplasm]
   Note: SLIME reaction

2227. phosphatidyl-L-serine (1-16:1, 2-18:1) [endoplasmic reticulum membrane] SLIME rxn (r_3984)
   phosphatidyl-L-serine (1-16:1, 2-18:1) [endoplasmic reticulum membrane] => 0.76 phosphatidyl-L-serine backbone [endoplasmic reticulum membrane] + 0.25441 C16:1 chain [cytoplasm] + 0.28247 C18:1 chain [cytoplasm]
   Note: SLIME reaction

2228. phosphatidyl-L-serine (1-18:0, 2-18:1) [endoplasmic reticulum membrane] SLIME rxn (r_3985)
   phosphatidyl-L-serine (1-18:0, 2-18:1) [endoplasmic reticulum membrane] => 0.79007 phosphatidyl-L-serine backbone [endoplasmic reticulum membrane] + 0.28448 C18:0 chain [cytoplasm] + 0.28247 C18:1 chain [cytoplasm]
   Note: SLIME reaction

2229. phosphatidyl-L-serine (1-18:1, 2-18:1) [endoplasmic reticulum membrane] SLIME rxn (r_3986)
   phosphatidyl-L-serine (1-18:1, 2-18:1) [endoplasmic reticulum membrane] => 0.78806 phosphatidyl-L-serine backbone [endoplasmic reticulum membrane] + 0.56493 C18:1 chain [cytoplasm]
   Note: SLIME reaction

2230. phosphatidylcholine (1-16:0, 2-16:1) [endoplasmic reticulum membrane] SLIME rxn (r_3988)
   phosphatidylcholine (1-16:0, 2-16:1) [endoplasmic reticulum membrane] => 0.73204 phosphatidylcholine backbone [endoplasmic reticulum membrane] + 0.25643 C16:0 chain [cytoplasm] + 0.25441 C16:1 chain [cytoplasm]
   Note: SLIME reaction

2231. phosphatidylcholine transport, ER membrane-cytoplasm (r_3996)
   phosphatidylcholine backbone [endoplasmic reticulum membrane] <=> phosphatidylcholine backbone [cytoplasm]
   Note: Modeling reaction required for intercellular transport, gene unknown

2232. phosphatidylcholine (1-16:1, 2-16:1) [endoplasmic reticulum membrane] SLIME rxn (r_3989)
   phosphatidylcholine (1-16:1, 2-16:1) [endoplasmic reticulum membrane] => 0.73002 phosphatidylcholine backbone [endoplasmic reticulum membrane] + 0.50883 C16:1 chain [cytoplasm]
   Note: SLIME reaction

2233. phosphatidylcholine (1-18:0, 2-16:1) [endoplasmic reticulum membrane] SLIME rxn (r_3990)
   phosphatidylcholine (1-18:0, 2-16:1) [endoplasmic reticulum membrane] => 0.74409 phosphatidylcholine backbone [endoplasmic reticulum membrane] + 0.25441 C16:1 chain [cytoplasm] + 0.28448 C18:0 chain [cytoplasm]
   Note: SLIME reaction

2234. phosphatidylcholine (1-18:1, 2-16:1) [endoplasmic reticulum membrane] SLIME rxn (r_3991)
   phosphatidylcholine (1-18:1, 2-16:1) [endoplasmic reticulum membrane] => 0.74207 phosphatidylcholine backbone [endoplasmic reticulum membrane] + 0.25441 C16:1 chain [cytoplasm] + 0.28247 C18:1 chain [cytoplasm]
   Note: SLIME reaction

2235. phosphatidylcholine (1-16:0, 2-18:1) [endoplasmic reticulum membrane] SLIME rxn (r_3992)
   phosphatidylcholine (1-16:0, 2-18:1) [endoplasmic reticulum membrane] => 0.76009 phosphatidylcholine backbone [endoplasmic reticulum membrane] + 0.25643 C16:0 chain [cytoplasm] + 0.28247 C18:1 chain [cytoplasm]
   Note: SLIME reaction

2236. phosphatidylcholine (1-16:1, 2-18:1) [endoplasmic reticulum membrane] SLIME rxn (r_3993)
   phosphatidylcholine (1-16:1, 2-18:1) [endoplasmic reticulum membrane] => 0.75807 phosphatidylcholine backbone [endoplasmic reticulum membrane] + 0.25441 C16:1 chain [cytoplasm] + 0.28247 C18:1 chain [cytoplasm]
   Note: SLIME reaction

2237. phosphatidylcholine (1-18:0, 2-18:1) [endoplasmic reticulum membrane] SLIME rxn (r_3994)
   phosphatidylcholine (1-18:0, 2-18:1) [endoplasmic reticulum membrane] => 0.77214 phosphatidylcholine backbone [endoplasmic reticulum membrane] + 0.28448 C18:0 chain [cytoplasm] + 0.28247 C18:1 chain [cytoplasm]
   Note: SLIME reaction

2238. phosphatidylcholine (1-18:1, 2-18:1) [endoplasmic reticulum membrane] SLIME rxn (r_3995)
   phosphatidylcholine (1-18:1, 2-18:1) [endoplasmic reticulum membrane] => 0.77013 phosphatidylcholine backbone [endoplasmic reticulum membrane] + 0.56493 C18:1 chain [cytoplasm]
   Note: SLIME reaction

2239. triglyceride (1-16:0, 2-16:1, 3-16:0) [endoplasmic reticulum membrane] SLIME rxn (r_4006)
   triglyceride (1-16:0, 2-16:1, 3-16:0) [endoplasmic reticulum membrane] => 0.80532 triglyceride backbone [endoplasmic reticulum membrane] + 0.51286 C16:0 chain [cytoplasm] + 0.25441 C16:1 chain [cytoplasm]
   Note: SLIME reaction

2240. triglyceride transport, ER membrane-cytoplasm (r_4038)
   triglyceride backbone [endoplasmic reticulum membrane] <=> triglyceride backbone [cytoplasm]
   Note: Modeling reaction required for intercellular transport, gene unknown

2241. triglyceride (1-16:0, 2-18:1, 3-16:0) [endoplasmic reticulum membrane] SLIME rxn (r_4007)
   triglyceride (1-16:0, 2-18:1, 3-16:0) [endoplasmic reticulum membrane] => 0.83337 triglyceride backbone [endoplasmic reticulum membrane] + 0.51286 C16:0 chain [cytoplasm] + 0.28247 C18:1 chain [cytoplasm]
   Note: SLIME reaction

2242. triglyceride (1-16:1, 2-16:1, 3-16:0) [endoplasmic reticulum membrane] SLIME rxn (r_4008)
   triglyceride (1-16:1, 2-16:1, 3-16:0) [endoplasmic reticulum membrane] => 0.8033 triglyceride backbone [endoplasmic reticulum membrane] + 0.25643 C16:0 chain [cytoplasm] + 0.50883 C16:1 chain [cytoplasm]
   Note: SLIME reaction

2243. triglyceride (1-16:1, 2-18:1, 3-16:0) [endoplasmic reticulum membrane] SLIME rxn (r_4009)
   triglyceride (1-16:1, 2-18:1, 3-16:0) [endoplasmic reticulum membrane] => 0.83136 triglyceride backbone [endoplasmic reticulum membrane] + 0.25643 C16:0 chain [cytoplasm] + 0.25441 C16:1 chain [cytoplasm] + 0.28247 C18:1 chain [cytoplasm]
   Note: SLIME reaction

2244. triglyceride (1-18:0, 2-16:1, 3-16:0) [endoplasmic reticulum membrane] SLIME rxn (r_4010)
   triglyceride (1-18:0, 2-16:1, 3-16:0) [endoplasmic reticulum membrane] => 0.83337 triglyceride backbone [endoplasmic reticulum membrane] + 0.25643 C16:0 chain [cytoplasm] + 0.25441 C16:1 chain [cytoplasm] + 0.28448 C18:0 chain [cytoplasm]
   Note: SLIME reaction